sulfazecin biosynthesis

Organisms with evidence: Bacillus cereus, Staphylococcus aureus subsp. aureus NCTC 8325, Pantoea agglomerans, Kitasatospora phosalacinea
Source: MetaCyc
The source copy stores no step order; order and directions below are inferred from shared metabolites.

Identifier: PWY-8381
Pathway class: Antibiotic Biosynthesis
Expected taxonomic range: Burkholderiaceae

Reaction steps:
1. L-serine + ATP => O-phospho-L-serine + ADP + H+ (EC 2.7.1.225; RXN-19819)
   enzyme: L-serine kinase (ATP) [Bacillus cereus], encoded by sbnI (A0A164L5U2)
   enzyme: L-serine kinase [Staphylococcus aureus subsp. aureus NCTC 8325], encoded by sbnI (SAOUHSC_00083); cofactors: Mg2+
2. O-phospho-L-serine + L-glutamate => N-[(2S)-2-amino-2-carboxyethyl]-L-glutamate + phosphate (EC 2.5.1.140; RXN-18395)
   enzyme: N-(2-amino-2-carboxyethyl)-L-glutamate synthase [Pantoea agglomerans], encoded by ddaA (E2JA26)
   enzyme: N-(2-amino-2-carboxyethyl)-L-glutamate synthase [Bacillus cereus], encoded by zmaU (C0JRG0)
   enzyme: N-(2-amino-2-carboxyethyl)-L-glutamate synthase [Staphylococcus aureus subsp. aureus NCTC 8325], encoded by sbnA (SAOUHSC_00075); cofactors: pyridoxal 5'-phosphate; located in cytosol
3. N-[(2S)-2-amino-2-carboxyethyl]-L-glutamate + NAD+ + H2O => 2-oxoglutarate + L-2,3-diaminopropanoate + NADH + H+ (EC 1.5.1.51; RXN-18393)
   enzyme: N-[(2S)-2-amino-2-carboxyethyl]-L-glutamate dehydrogenase [Bacillus cereus], encoded by zmaV (Q2LCL4)
   enzyme: N-[(2S)-2-amino-2-carboxyethyl]-L-glutamate dehydrogenase [Pantoea agglomerans], encoded by ddaB (E2JA27)
   enzyme: N-[(2S)-2-amino-2-carboxyethyl]-L-glutamate dehydrogenase [Staphylococcus aureus subsp. aureus NCTC 8325], encoded by sbnB (SAOUHSC_00076); located in cytosol
4. L-2,3-diaminopropanoate + ATP + H+ => (L-2,3-diaminopropanoatel)adenylate + diphosphate (RXN-23285)
   enzyme: sulfazecin non-ribosomal peptide synthase SulM, gene not recorded
5. (L-2,3-diaminopropanoatel)adenylate + a [SulM L-2,3-diaminopropanoate-carrier protein domain] => a L-2,3-diaminopropanoyl-[SulM L-2,3-diaminopropanoate-carrier protein domain] + AMP + H+ (RXN-23286)
   enzyme: sulfazecin non-ribosomal peptide synthase SulM, gene not recorded
   follows step 14
6. L-alanine + ATP + H+ => (L-alanyl)adenylate + diphosphate (RXN-17190)
   enzyme: L-alanine adenylyltransferase [Kitasatospora phosalacinea], encoded by phsB (A0A0M3WP24)
7. (L-alanyl)adenylate + a [SulM alanyl-carrier protein domain] => an L-alanyl-[SulM alanyl-carrier protein domain] + AMP + H+ (RXN-23290)
   enzyme: sulfazecin non-ribosomal peptide synthase SulM, gene not recorded
   follows step 12
8. an L-alanyl-[SulM alanyl-carrier protein domain] => a D-alanyl-[SulM alanyl-carrier protein domain] (RXN-23291)
   enzyme: L-alanine epimerase, gene not recorded
9. D-glutamate + ATP + H+ => (D-glutamyl)adenylate + diphosphate (RXN-23280)
   enzyme: sulfazecin non-ribosomal peptide synthase SulI, gene not recorded
10. (D-glutamyl)adenylate + a holo-[D-glutamyl-carrier protein] => a D-glutamyl-[D-glutamyl-carrier protein] + AMP + H+ (RXN-23281)
   enzyme: sulfazecin non-ribosomal peptide synthase SulI, gene not recorded
   follows step 11
11. a D-alanyl-[SulM alanyl-carrier protein domain] + a D-glutamyl-[D-glutamyl-carrier protein] => a D-glutamyl-gamma-D-alanyl-[SulM alanyl-carrier protein domain] + a holo-[D-glutamyl-carrier protein] + H+ (RXN-23284)
   enzyme: D-glutamyl-[D-glutamyl-carrier protein]:L-alanyl-[L-alanyl-carrier protein] D-glutamyltransferase, gene not recorded
   follows step 8
12. a D-glutamyl-gamma-D-alanyl-[SulM alanyl-carrier protein domain] + a L-2,3-diaminopropanoyl-[SulM L-2,3-diaminopropanoate-carrier protein domain] => a D-glutamyl-gamma-D-alanyl-L-2,3-diaminopropanoyl-[SulM L-2,3-diaminopropanoate-carrier protein domain] + a [SulM alanyl-carrier protein domain] + H+ (RXN-23287)
   enzyme: L-2,3-diaminopropanoyl-[L-2,3-diaminopropanoyl--carrier protein]:D-glutamyl-gamma-L-alanyl-[L-alanyl-carrier protein] L-2,3-diaminopropanoyltransferase, gene not recorded
   follows step 5
13. a D-glutamyl-gamma-D-alanyl-L-2,3-diaminopropanoyl-[SulM L-2,3-diaminopropanoate-carrier protein domain] + 3'-phosphoadenylyl-sulfate => a D-glutamyl-gamma-D-alanyl-N-sulfo-L-2,3-diaminopropanoyl-[SulM L-2,3-diaminopropanoate-carrier protein domain] + adenosine 3',5'-bisphosphate + 2 H+ (EC 2.8.2.M5; RXN-23279)
   enzyme: D-glutamyl-gamma-D-alanyl-L-2,3-diaminopropanoyl-[protein] N-sulfotransferase, gene not recorded
14. a D-glutamyl-gamma-D-alanyl-N-sulfo-L-2,3-diaminopropanoyl-[SulM L-2,3-diaminopropanoate-carrier protein domain] => demethoxysulfazecin + a [SulM L-2,3-diaminopropanoate-carrier protein domain] (RXN-23288)
   enzyme: thioesterase, gene not recorded
15. demethoxysulfazecin + oxygen + 2-oxoglutarate => demethylsulfazecin + succinate + CO2 (EC 1.14.11.M37; RXN-23278)
   enzyme: demethoxysulfazecin dioxygenase, gene not recorded
16. S-adenosyl-L-methionine + demethylsulfazecin => sulfazecin + S-adenosyl-L-homocysteine + H+ (EC 2.1.1.M98; RXN-23277)
   enzyme: demethylsulfazecin-O-methyltransferase, gene not recorded

Genes (8): sbnI, ddaA, zmaU, sbnA, zmaV, ddaB, sbnB, phsB
